Ortholog: diphthamide biosynthesis protein 4
KEGG ortholog K17867
Symbol: DPH4, DNAJC24

Functional classification:
- KEGG Orthology (KO) > Brite Hierarchies > Protein families: genetic information processing > Translation factors
- Translation factors > Eukaryotic type > Elongation factors > Elongation associated factors

Genes in model organisms:
- Homo sapiens (human): DNAJC24
- Mus musculus (house mouse): Dnajc24
- Drosophila melanogaster (fruit fly): Dph4
- Saccharomyces cerevisiae (budding yeast): JJJ3
- Arabidopsis thaliana (thale cress): AT4G10130
- Rattus norvegicus (rat): Dnajc24
- Danio rerio (zebrafish): dnajc24
- Schizosaccharomyces pombe (fission yeast): dph4
- Oryza sativa japonica (Japanese rice): 4345818, 4347281

Cross-references:
- COG: COG2214

References:
- Liu S et al. Identification of the proteins required for biosynthesis of diphthamide, the target of bacterial ADP-ribosylating toxins on translation elongation factor 2. Mol Cell Biol 24:9487-97 (2004) doi:10.1128/MCB.24.21.9487-9497.2004
